Vibrio phage exonuclease
KEGG ortholog K27296
